Pathway: starch biosynthesis
Organism: Oryza sativa (Rice)

Class: Glycan biosynthesis

Member: Granule-bound starch synthase 1, chloroplastic/amyloplastic, gene WAXY, UniProt P0C585, EC 2.4.1.242
  an NDP-alpha-D-glucose + [(1->4)-alpha-D-glucosyl](n) = [(1->4)-alpha-D-glucosyl](n+1) + a ribonucleoside 5'-diphosphate + H(+) [RHEA:15873]
  Location: Plastid, chloroplast. Plastid, amyloplast
